MNXR181220: alcohol dehydrogenase [NAD(P)+]

Reaction: (1S,6R)-isopiperitenol (MNXM2038) + NADP(+) (MNXM5) = NADPH (MNXM738702) + Phellandral (MNXM74856)
Not balanced or not checked.
Compounds:
- (1S,6R)-isopiperitenol (MNXM2038; chebi:15406), C10H16O, charge 0, SMILES C=C(C)[C@H]1CCC(C)=C[C@@H]1O
- NADP(+) (MNXM5; chebi:58349), C21H25N7O17P3, charge -3, SMILES NC(=O)C1=CC=C[N+]([C@@H]2O[C@H](COP(=O)([O-])OP(=O)([O-])OC[C@H]3O[C@@H](N4C=NC5=C4N=CN=C5N)[C@H](OP(=O)([O-])[O-])[C@@H]3O)[C@@H](O)[C@H]2O)=C1
- NADPH (MNXM738702; chebi:57783), C21H26N7O17P3, charge -4, SMILES NC(=O)C1=CN([C@@H]2O[C@H](COP(=O)([O-])OP(=O)([O-])OC[C@H]3O[C@@H](N4C=NC5=C4N=CN=C5N)[C@H](OP(=O)([O-])[O-])[C@@H]3O)[C@@H](O)[C@H]2O)C=CC1
- Phellandral (MNXM74856; chebi:167401), C10H16O, charge 0, SMILES CC(C)C1CC=C(C=O)CC1
EC numbers: 1.1.1.71 (alcohol dehydrogenase [NAD(P)(+)])

The same reaction in each source database:
- ModelSEED rxn35884 (alcohol dehydrogenase [NAD(P)+]; ALCOHOL-DEHYDROGENASE-NADP+-RXN.c.metaexp.CPD-12467_CPD-263_NADP_NADPH; alcohol dehydrogenase [NAD(P)]; alcohol:NAD(P)+ oxidoreductase; aldehyde reductase (NADPH/NADH); retinal reductase): NADP + H+ + (-)-trans-Isopiperitenol = NADPH + 4-isopropylcyclohexenecarbaldehyde
